RHEA:65832: [Co(II) methylated amine-specific corrinoid protein] reductase

Enzyme classification: EC 1.16.99.1, [Co(II) methylated amine-specific corrinoid protein] reductase
Equation: 2 Co(II)-[dimethylamine-specific corrinoid protein] + AH2 + ATP + H2O = 2 Co(I)-[dimethylamine-specific corrinoid protein] + A + ADP + phosphate + 3 H(+)
Left side:
- 2 x Co(II)-[dimethylamine-specific corrinoid protein]: GENERIC:16919; reactive part Co(2+) (CHEBI:48828)
- AH2 [hydrogen donor]: CHEBI:17499; formula H2R, charge 0; SMILES [H]*[H]
- ATP [ATP(4−)]: CHEBI:30616; formula C10H12N5O13P3, charge -4; SMILES Nc1ncnc2c1ncn2[C@@H]1O[C@H](COP(=O)([O-])OP(=O)([O-])OP(=O)([O-])[O-])[C@@H](O)[C@H]1O
- H2O [water]: CHEBI:15377; formula H2O, charge 0; SMILES O
Right side:
- 2 x Co(I)-[dimethylamine-specific corrinoid protein]: GENERIC:11123; reactive part Co(+) (CHEBI:85033)
- A [hydrogen acceptor]: CHEBI:13193; formula R, charge 0; SMILES *
- ADP [ADP(3−)]: CHEBI:456216; formula C10H12N5O10P2, charge -3; SMILES Nc1ncnc2c1ncn2[C@@H]1O[C@H](COP(=O)([O-])OP(=O)([O-])[O-])[C@@H](O)[C@H]1O
- phosphate [hydrogenphosphate]: CHEBI:43474; formula HO4P, charge -2; SMILES O=P([O-])([O-])O
- 3 x H(+) [hydron]: CHEBI:15378; formula H, charge 1; SMILES [H+]
Reaction SMILES (left to right): [Co+2].[Co+2].[H]*[H].NC1=NC=NC2=C1N=CN2[C@@H]1O[C@H](COP(=O)([O-])OP(=O)([O-])OP(=O)([O-])[O-])[C@@H](O)[C@H]1O.[H]O[H]>>[Co+].[Co+].*.NC1=NC=NC2=C1N=CN2[C@@H]1O[C@H](COP(=O)([O-])OP(=O)([O-])[O-])[C@@H](O)[C@H]1O.O=P([O-])([O-])O.[H+].[H+].[H+]
Status: approved, chemically balanced.
Cross-references: MetaCyc RXN-12916
Comment: As the precise nature of the cobalamin present in the corrinoid protein is not known, it has not been included in the reactive part of the macromolecule.

Enzymes curated in Swiss-Prot (1 proteins, 1 organisms):
- Methanosarcina barkeri: ramA, [Co(II) methylated amine-specific corrinoid protein] reductase (B8Y445; physiological direction left-to-right; experimental; PMID:19043046)

Literature: PMID:19043046, PMID:31359509
